# 30S ribosomal protein S31/Thx
KEGG ortholog K19033
Symbol: PSRP4, RPS31, rpsU

## Pathways
* Ribosome (map03010)

## Functional classification
* KEGG Orthology (KO) > Brite Hierarchies > Protein families: genetic information processing > Ribosome
* Ribosome > Ribosomal proteins > Mitochondria/ Chloroplast > Small subunit
* Ribosome > Ribosomal proteins > Bacteria > Small subunit
* Ribosomal proteins [br01610.html] > Ribosomal proteins in prokaryotes and eukaryotes

## Genes in model organisms
* Arabidopsis thaliana (thale cress): AT2G21290, PSRP4
* Oryza sativa japonica (Japanese rice): 4338005, OsJ_30086

## References
* Tiller N et al. The plastid-specific ribosomal proteins of Arabidopsis thaliana can be divided into non-essential proteins and genuine ribosomal proteins. Plant J 69:302-16 (2012) doi:10.1111/j.1365-313X.2011.04791.x
